galacturonic acid
Homo sapiens, Comparative Toxicogenomics Database, MeSH C007819

Effects on cell and tissue processes:
- [bisphenol F affects metabolic process] which affects the abundance of galacturonic acid, in Colon (PMID 34774955)
